MNXR136916: generic free polysaccharides synthesis

Reaction: 5 UDP (MNXM1102128) + 4 generic free polysaccharide (mass) (MNXM8644) = 5 generic udp-polysaccharide (MNXM8647)
Not balanced or not checked.

The same reaction in each source database:
- ModelSEED rxn12340 (generic free polysaccharides synthesis; POLYSACCH_FREESYN-RXN): generic udp-polysaccharide = UDP + 0.8 generic free polysaccharide (mass)
